CTP biosynthesis via salvage pathway in Streptococcus thermophilus (strain CNRZ 1066)

Class: Pyrimidine metabolism

Sub-pathway: CTP from cytidine
Step 1 of 3: Uridine kinase, gene udk (str1260), UniProt Q5LZ98, EC 2.7.1.48
  uridine + ATP = UMP + ADP + H(+) [RHEA:16825]
  cytidine + ATP = CMP + ADP + H(+) [RHEA:24674]
  Location: Cytoplasm
  Evidence for the pathway: by sequence model
